# FAM217A
Organism: Homo sapiens
Identifier: Q8IXS0
Protein name: Protein FAM217A

Regulation collected from pathway and interaction resources:
- AR (Androgen receptor) regulates transcription of FAM217A [HTRIdb; PMID 20610535]

Intercellular roles and location: intracellular